MNXR116625: RXN-10985.c

Reaction: acryloyl-CoA (MNXM1364005) + H2O (WATER) = H(+) (MNXM1) + CoA (MNXM727276) + acrylate (MNXM728199)
Mass and charge balanced.
Compounds:
- acryloyl-CoA (MNXM1364005; chebi:57367), C24H34N7O17P3S, charge -4, SMILES C=CC(=O)SCCNC(=O)CCNC(=O)[C@H](O)C(C)(C)COP(=O)([O-])OP(=O)([O-])OC[C@H]1O[C@@H](N2C=NC3=C2N=CN=C3N)[C@H](O)[C@@H]1OP(=O)([O-])[O-]
- H2O (WATER; mnx:WATER), H2O, charge 0, SMILES [H]O[H]
- H(+) (MNXM1; mnx:PROTON), H, charge 1, SMILES [H+]
- CoA (MNXM727276; chebi:57287), C21H32N7O16P3S, charge -4, SMILES CC(C)(COP(=O)([O-])OP(=O)([O-])OC[C@H]1O[C@@H](N2C=NC3=C2N=CN=C3N)[C@H](O)[C@@H]1OP(=O)([O-])[O-])[C@@H](O)C(=O)NCCC(=O)NCCS
- acrylate (MNXM728199; chebi:37080), C3H3O2, charge -1, SMILES C=CC(=O)[O-]
EC numbers: 2.3.1

The same reaction in each source database:
- MetaCyc RXN-10985: acryloyl-CoA + H2O <= acrylate + coenzyme A + H+
- ModelSEED rxn21285 (RXN-10985.c): CoA + H+ + Acrylate = H2O + Acrylyl-CoA
